ferulic acid
Caenorhabditis elegans, Comparative Toxicogenomics Database, MeSH C004999

Ferulic acid affects the localization of protein:
- hlh-30 (PMID 33045309)

Interactions in context:
- [ferulic acid co-treated with amyloid beta-protein (1-42)] results in increased expression of ACT-2 mRNA (PMID 33045309)
- [ferulic acid co-treated with amyloid beta-protein (1-42)] results in decreased expression of B0285.3 mRNA (PMID 33045309)
- [ferulic acid co-treated with amyloid beta-protein (1-42)] results in decreased expression of B0391.14 mRNA (PMID 33045309)
- [ferulic acid co-treated with amyloid beta-protein (1-42)] results in decreased expression of B0511.11 mRNA (PMID 33045309)
- [ferulic acid co-treated with amyloid beta-protein (1-42)] results in increased expression of C18E3.1 mRNA (PMID 33045309)
- [ferulic acid co-treated with amyloid beta-protein (1-42)] results in decreased expression of C24H12.8 mRNA (PMID 33045309)
- [ferulic acid co-treated with amyloid beta-protein (1-42)] results in decreased expression of C48D1.9 mRNA (PMID 33045309)
- [ferulic acid co-treated with amyloid beta-protein (1-42)] results in increased expression of DDP-1 mRNA (PMID 33045309)
- [ferulic acid co-treated with amyloid beta-protein (1-42)] results in increased expression of DHHC-3 mRNA (PMID 33045309)
- [ferulic acid co-treated with amyloid beta-protein (1-42)] results in decreased expression of F22E5.20 mRNA (PMID 33045309)
- [ferulic acid co-treated with amyloid beta-protein (1-42)] results in decreased expression of MRPS-15 mRNA (PMID 33045309)
- [ferulic acid co-treated with amyloid beta-protein (1-42)] results in increased expression of PQN-59 mRNA (PMID 33045309)
- [ferulic acid co-treated with amyloid beta-protein (1-42)] results in decreased expression of R04A9.7 mRNA (PMID 33045309)
- [ferulic acid co-treated with amyloid beta-protein (1-42)] results in increased expression of SSP-9 mRNA (PMID 33045309)
- [ferulic acid co-treated with amyloid beta-protein (1-42)] results in decreased expression of T02G5.15 mRNA (PMID 33045309)
- [ferulic acid co-treated with amyloid beta-protein (1-42)] results in decreased expression of T16H12.2 mRNA (PMID 33045309)
- [ferulic acid co-treated with amyloid beta-protein (1-42)] results in decreased expression of T21C12.4 mRNA (PMID 33045309)
- [ferulic acid co-treated with amyloid beta-protein (1-42)] results in decreased expression of Y39B6A.25 mRNA (PMID 33045309)
- [ferulic acid co-treated with amyloid beta-protein (1-42)] results in increased expression of Y57G11C.8 mRNA (PMID 33045309)
- [ferulic acid co-treated with amyloid beta-protein (1-42)] results in increased expression of Y94H6A.10 mRNA (PMID 33045309)

Effects on cell and tissue processes:
- ferulic acid results in increased amyloid-beta clearance, in Muscles (PMID 33045309)
- [ferulic acid results in increased amyloid-beta clearance] which results in decreased amyloid-beta complex, in Muscles (PMID 33045309)
- ferulic acid results in increased autophagosome, in Subcutaneous Tissue, Cells (PMID 33045309)
- ferulic acid inhibits the reaction [[amyloid beta-protein (1-42) affects lipid metabolic process] which results in increased abundance of Lipids] (PMID 33045309)
- 3-methyladenine inhibits the reaction [ferulic acid inhibits the reaction [amyloid beta-protein (1-42) results in decreased locomotion involved in locomotory behavior]], in Muscles (PMID 33045309)
- chloroquine diphosphate inhibits the reaction [ferulic acid inhibits the reaction [amyloid beta-protein (1-42) results in decreased locomotion involved in locomotory behavior]], in Muscles (PMID 33045309)
- ferulic acid inhibits the reaction [amyloid beta-protein (1-42) results in decreased locomotion involved in locomotory behavior], in Muscles (PMID 33045309)
- ferulic acid inhibits the reaction [[amyloid beta-protein (1-42) results in increased susceptibility to Serotonin] which results in decreased locomotion involved in locomotory behavior], in Neurons (PMID 33045309)
